Flavin Mononucleotide
Rattus norvegicus, Comparative Toxicogenomics Database, MeSH D005486

Interactions in context:
- Flavin Mononucleotide inhibits the reaction [SLC52A3 protein results in increased transport of Riboflavin] (PMID 19122205)

Effects on cell and tissue processes:
- 1,10-phenanthroline promotes the reaction [[Flavin Mononucleotide co-treated with Sodium Chloride co-treated with Edetic Acid co-treated with ammonium ferrous sulfate co-treated with NADP metabolite co-treated with Enzymes and Coenzymes] results in increased lipid oxidation] (PMID 106178)
- 1,10-phenanthroline promotes the reaction [[[Flavin Mononucleotide co-treated with Sodium Chloride co-treated with Edetic Acid co-treated with ammonium ferrous sulfate co-treated with NADP metabolite co-treated with Enzymes and Coenzymes] results in increased lipid oxidation] which results in increased abundance of Malondialdehyde] (PMID 106178)
- 2,2'-Dipyridyl promotes the reaction [[Flavin Mononucleotide co-treated with Sodium Chloride co-treated with Edetic Acid co-treated with ammonium ferrous sulfate co-treated with NADP metabolite co-treated with Enzymes and Coenzymes] results in increased lipid oxidation] (PMID 106178)
- 2,2'-Dipyridyl promotes the reaction [[[Flavin Mononucleotide co-treated with Sodium Chloride co-treated with Edetic Acid co-treated with ammonium ferrous sulfate co-treated with NADP metabolite co-treated with Enzymes and Coenzymes] results in increased lipid oxidation] which results in increased abundance of Malondialdehyde] (PMID 106178)
- 4-aminophenol inhibits the reaction [[Flavin Mononucleotide co-treated with Sodium Chloride co-treated with Edetic Acid co-treated with ammonium ferrous sulfate co-treated with NADP metabolite co-treated with Enzymes and Coenzymes] results in increased lipid oxidation] (PMID 106178)
- 4-aminophenol inhibits the reaction [[[Flavin Mononucleotide co-treated with Sodium Chloride co-treated with Edetic Acid co-treated with ammonium ferrous sulfate co-treated with NADP metabolite co-treated with Enzymes and Coenzymes] results in increased lipid oxidation] which results in increased abundance of Malondialdehyde] (PMID 106178)
- alpha-Tocopherol inhibits the reaction [[Flavin Mononucleotide co-treated with Sodium Chloride co-treated with Edetic Acid co-treated with ammonium ferrous sulfate co-treated with NADP metabolite co-treated with Enzymes and Coenzymes] results in increased lipid oxidation] (PMID 106178)
- alpha-Tocopherol inhibits the reaction [[[Flavin Mononucleotide co-treated with Sodium Chloride co-treated with Edetic Acid co-treated with ammonium ferrous sulfate co-treated with NADP metabolite co-treated with Enzymes and Coenzymes] results in increased lipid oxidation] which results in increased abundance of Malondialdehyde] (PMID 106178)
- Aminopyrine inhibits the reaction [[Flavin Mononucleotide co-treated with Sodium Chloride co-treated with Edetic Acid co-treated with ammonium ferrous sulfate co-treated with NADP metabolite co-treated with Enzymes and Coenzymes] results in increased lipid oxidation] (PMID 106178)
- Aminopyrine inhibits the reaction [[[Flavin Mononucleotide co-treated with Sodium Chloride co-treated with Edetic Acid co-treated with ammonium ferrous sulfate co-treated with NADP metabolite co-treated with Enzymes and Coenzymes] results in increased lipid oxidation] which results in increased abundance of Malondialdehyde] (PMID 106178)
- aniline inhibits the reaction [[Flavin Mononucleotide co-treated with Sodium Chloride co-treated with Edetic Acid co-treated with ammonium ferrous sulfate co-treated with NADP metabolite co-treated with Enzymes and Coenzymes] results in increased lipid oxidation] (PMID 106178)
- aniline inhibits the reaction [[[Flavin Mononucleotide co-treated with Sodium Chloride co-treated with Edetic Acid co-treated with ammonium ferrous sulfate co-treated with NADP metabolite co-treated with Enzymes and Coenzymes] results in increased lipid oxidation] which results in increased abundance of Malondialdehyde] (PMID 106178)
- Benzphetamine inhibits the reaction [[Flavin Mononucleotide co-treated with Sodium Chloride co-treated with Edetic Acid co-treated with ammonium ferrous sulfate co-treated with NADP metabolite co-treated with Enzymes and Coenzymes] results in increased lipid oxidation] (PMID 106178)
- Benzphetamine inhibits the reaction [[[Flavin Mononucleotide co-treated with Sodium Chloride co-treated with Edetic Acid co-treated with ammonium ferrous sulfate co-treated with NADP metabolite co-treated with Enzymes and Coenzymes] results in increased lipid oxidation] which results in increased abundance of Malondialdehyde] (PMID 106178)
- Cadmium Chloride inhibits the reaction [[Flavin Mononucleotide co-treated with Sodium Chloride co-treated with Edetic Acid co-treated with ammonium ferrous sulfate co-treated with NADP metabolite co-treated with Enzymes and Coenzymes] results in increased lipid oxidation] (PMID 106178)
- Cadmium Chloride inhibits the reaction [[[Flavin Mononucleotide co-treated with Sodium Chloride co-treated with Edetic Acid co-treated with ammonium ferrous sulfate co-treated with NADP metabolite co-treated with Enzymes and Coenzymes] results in increased lipid oxidation] which results in increased abundance of Malondialdehyde] (PMID 106178)
- Calcium Chloride inhibits the reaction [[Flavin Mononucleotide co-treated with Sodium Chloride co-treated with Edetic Acid co-treated with ammonium ferrous sulfate co-treated with NADP metabolite co-treated with Enzymes and Coenzymes] results in increased lipid oxidation] (PMID 106178)
- Calcium Chloride inhibits the reaction [[[Flavin Mononucleotide co-treated with Sodium Chloride co-treated with Edetic Acid co-treated with ammonium ferrous sulfate co-treated with NADP metabolite co-treated with Enzymes and Coenzymes] results in increased lipid oxidation] which results in increased abundance of Malondialdehyde] (PMID 106178)
- calomel inhibits the reaction [[Flavin Mononucleotide co-treated with Sodium Chloride co-treated with Edetic Acid co-treated with ammonium ferrous sulfate co-treated with NADP metabolite co-treated with Enzymes and Coenzymes] results in increased lipid oxidation] (PMID 106178)
- calomel inhibits the reaction [[[Flavin Mononucleotide co-treated with Sodium Chloride co-treated with Edetic Acid co-treated with ammonium ferrous sulfate co-treated with NADP metabolite co-treated with Enzymes and Coenzymes] results in increased lipid oxidation] which results in increased abundance of Malondialdehyde] (PMID 106178)
- catechol inhibits the reaction [[Flavin Mononucleotide co-treated with Sodium Chloride co-treated with Edetic Acid co-treated with ammonium ferrous sulfate co-treated with NADP metabolite co-treated with Enzymes and Coenzymes] results in increased lipid oxidation] (PMID 106178)
- catechol inhibits the reaction [[[Flavin Mononucleotide co-treated with Sodium Chloride co-treated with Edetic Acid co-treated with ammonium ferrous sulfate co-treated with NADP metabolite co-treated with Enzymes and Coenzymes] results in increased lipid oxidation] which results in increased abundance of Malondialdehyde] (PMID 106178)
- cobaltous chloride inhibits the reaction [[Flavin Mononucleotide co-treated with Sodium Chloride co-treated with Edetic Acid co-treated with ammonium ferrous sulfate co-treated with NADP metabolite co-treated with Enzymes and Coenzymes] results in increased lipid oxidation] (PMID 106178)
- cobaltous chloride inhibits the reaction [[[Flavin Mononucleotide co-treated with Sodium Chloride co-treated with Edetic Acid co-treated with ammonium ferrous sulfate co-treated with NADP metabolite co-treated with Enzymes and Coenzymes] results in increased lipid oxidation] which results in increased abundance of Malondialdehyde] (PMID 106178)
- cupric chloride inhibits the reaction [[Flavin Mononucleotide co-treated with Sodium Chloride co-treated with Edetic Acid co-treated with ammonium ferrous sulfate co-treated with NADP metabolite co-treated with Enzymes and Coenzymes] results in increased lipid oxidation] (PMID 106178)
- cupric chloride inhibits the reaction [[[Flavin Mononucleotide co-treated with Sodium Chloride co-treated with Edetic Acid co-treated with ammonium ferrous sulfate co-treated with NADP metabolite co-treated with Enzymes and Coenzymes] results in increased lipid oxidation] which results in increased abundance of Malondialdehyde] (PMID 106178)
- Dithiothreitol inhibits the reaction [[Flavin Mononucleotide co-treated with Sodium Chloride co-treated with Edetic Acid co-treated with ammonium ferrous sulfate co-treated with NADP metabolite co-treated with Enzymes and Coenzymes] results in increased lipid oxidation] (PMID 106178)
- Dithiothreitol inhibits the reaction [[[Flavin Mononucleotide co-treated with Sodium Chloride co-treated with Edetic Acid co-treated with ammonium ferrous sulfate co-treated with NADP metabolite co-treated with Enzymes and Coenzymes] results in increased lipid oxidation] which results in increased abundance of Malondialdehyde] (PMID 106178)
- [Flavin Mononucleotide co-treated with Sodium Chloride co-treated with Edetic Acid co-treated with ammonium ferrous sulfate co-treated with NADP metabolite co-treated with Enzymes and Coenzymes] results in increased lipid oxidation (PMID 106178)
- [[Flavin Mononucleotide co-treated with Sodium Chloride co-treated with Edetic Acid co-treated with ammonium ferrous sulfate co-treated with NADP metabolite co-treated with Enzymes and Coenzymes] results in increased lipid oxidation] which results in increased abundance of Malondialdehyde (PMID 106178)
- Imipramine inhibits the reaction [[Flavin Mononucleotide co-treated with Sodium Chloride co-treated with Edetic Acid co-treated with ammonium ferrous sulfate co-treated with NADP metabolite co-treated with Enzymes and Coenzymes] results in increased lipid oxidation] (PMID 106178)
- Imipramine inhibits the reaction [[[Flavin Mononucleotide co-treated with Sodium Chloride co-treated with Edetic Acid co-treated with ammonium ferrous sulfate co-treated with NADP metabolite co-treated with Enzymes and Coenzymes] results in increased lipid oxidation] which results in increased abundance of Malondialdehyde] (PMID 106178)
- manganese chloride inhibits the reaction [[Flavin Mononucleotide co-treated with Sodium Chloride co-treated with Edetic Acid co-treated with ammonium ferrous sulfate co-treated with NADP metabolite co-treated with Enzymes and Coenzymes] results in increased lipid oxidation] (PMID 106178)
- manganese chloride inhibits the reaction [[[Flavin Mononucleotide co-treated with Sodium Chloride co-treated with Edetic Acid co-treated with ammonium ferrous sulfate co-treated with NADP metabolite co-treated with Enzymes and Coenzymes] results in increased lipid oxidation] which results in increased abundance of Malondialdehyde] (PMID 106178)
- Mercuric Chloride inhibits the reaction [[Flavin Mononucleotide co-treated with Sodium Chloride co-treated with Edetic Acid co-treated with ammonium ferrous sulfate co-treated with NADP metabolite co-treated with Enzymes and Coenzymes] results in increased lipid oxidation] (PMID 106178)
- Mercuric Chloride inhibits the reaction [[[Flavin Mononucleotide co-treated with Sodium Chloride co-treated with Edetic Acid co-treated with ammonium ferrous sulfate co-treated with NADP metabolite co-treated with Enzymes and Coenzymes] results in increased lipid oxidation] which results in increased abundance of Malondialdehyde] (PMID 106178)
- methylaniline inhibits the reaction [[Flavin Mononucleotide co-treated with Sodium Chloride co-treated with Edetic Acid co-treated with ammonium ferrous sulfate co-treated with NADP metabolite co-treated with Enzymes and Coenzymes] results in increased lipid oxidation] (PMID 106178)
- methylaniline inhibits the reaction [[[Flavin Mononucleotide co-treated with Sodium Chloride co-treated with Edetic Acid co-treated with ammonium ferrous sulfate co-treated with NADP metabolite co-treated with Enzymes and Coenzymes] results in increased lipid oxidation] which results in increased abundance of Malondialdehyde] (PMID 106178)
- NADP inhibits the reaction [[Flavin Mononucleotide co-treated with Sodium Chloride co-treated with Edetic Acid co-treated with ammonium ferrous sulfate co-treated with NADP metabolite co-treated with Enzymes and Coenzymes] results in increased lipid oxidation] (PMID 106178)
- NADP inhibits the reaction [[[Flavin Mononucleotide co-treated with Sodium Chloride co-treated with Edetic Acid co-treated with ammonium ferrous sulfate co-treated with NADP metabolite co-treated with Enzymes and Coenzymes] results in increased lipid oxidation] which results in increased abundance of Malondialdehyde] (PMID 106178)
- p-Chloromercuribenzoic Acid inhibits the reaction [[Flavin Mononucleotide co-treated with Sodium Chloride co-treated with Edetic Acid co-treated with ammonium ferrous sulfate co-treated with NADP metabolite co-treated with Enzymes and Coenzymes] results in increased lipid oxidation] (PMID 106178)
- p-Chloromercuribenzoic Acid inhibits the reaction [[[Flavin Mononucleotide co-treated with Sodium Chloride co-treated with Edetic Acid co-treated with ammonium ferrous sulfate co-treated with NADP metabolite co-treated with Enzymes and Coenzymes] results in increased lipid oxidation] which results in increased abundance of Malondialdehyde] (PMID 106178)
- Proadifen inhibits the reaction [[Flavin Mononucleotide co-treated with Sodium Chloride co-treated with Edetic Acid co-treated with ammonium ferrous sulfate co-treated with NADP metabolite co-treated with Enzymes and Coenzymes] results in increased lipid oxidation] (PMID 106178)
- Proadifen inhibits the reaction [[[Flavin Mononucleotide co-treated with Sodium Chloride co-treated with Edetic Acid co-treated with ammonium ferrous sulfate co-treated with NADP metabolite co-treated with Enzymes and Coenzymes] results in increased lipid oxidation] which results in increased abundance of Malondialdehyde] (PMID 106178)
- stannous sulfate inhibits the reaction [[Flavin Mononucleotide co-treated with Sodium Chloride co-treated with Edetic Acid co-treated with ammonium ferrous sulfate co-treated with NADP metabolite co-treated with Enzymes and Coenzymes] results in increased lipid oxidation] (PMID 106178)
- stannous sulfate inhibits the reaction [[[Flavin Mononucleotide co-treated with Sodium Chloride co-treated with Edetic Acid co-treated with ammonium ferrous sulfate co-treated with NADP metabolite co-treated with Enzymes and Coenzymes] results in increased lipid oxidation] which results in increased abundance of Malondialdehyde] (PMID 106178)
- Thymol inhibits the reaction [[Flavin Mononucleotide co-treated with Sodium Chloride co-treated with Edetic Acid co-treated with ammonium ferrous sulfate co-treated with NADP metabolite co-treated with Enzymes and Coenzymes] results in increased lipid oxidation] (PMID 106178)
- Thymol inhibits the reaction [[[Flavin Mononucleotide co-treated with Sodium Chloride co-treated with Edetic Acid co-treated with ammonium ferrous sulfate co-treated with NADP metabolite co-treated with Enzymes and Coenzymes] results in increased lipid oxidation] which results in increased abundance of Malondialdehyde] (PMID 106178)
- Uranyl Nitrate inhibits the reaction [[Flavin Mononucleotide co-treated with Sodium Chloride co-treated with Edetic Acid co-treated with ammonium ferrous sulfate co-treated with NADP metabolite co-treated with Enzymes and Coenzymes] results in increased lipid oxidation] (PMID 106178)
- Uranyl Nitrate inhibits the reaction [[[Flavin Mononucleotide co-treated with Sodium Chloride co-treated with Edetic Acid co-treated with ammonium ferrous sulfate co-treated with NADP metabolite co-treated with Enzymes and Coenzymes] results in increased lipid oxidation] which results in increased abundance of Malondialdehyde] (PMID 106178)
